2-oxobutanoate (Homo sapiens): relations recorded in HumanCyc
The pairs below are inferred automatically from reactions and complexes. Any citations are for those, not for the pair itself.

2-oxobutanoate is produced from 2-iminobutanoic acid zwitterion.